Multiaminoacyl-tRNA synthetase complex
Organism: Homo sapiens
Complex Portal accession: CPX-2469
Also called: MARS complex; Multisynthetase complex
Assembly: Heterododecamer

Multi-enzyme complex which brings into close proximity 8 cytoplasmic aminoacyl-tRNA synthetases which catalyze ATP-dependent charging of tRNA with cognate amino acids for delivery to the A-site of the ribosome. The function of the assembly is uncertain but may support a processive pathway in which a tRNA cycles from an aminoacyl-tRNA synthetase in the complex to the elongation factor EEF1A1 /2 (P68104/Q05639), then to the ribosome, and back to the multiaminoacyl-tRNA synthetase complex, without requiring a high affinity interaction between the aminoacyl-tRNA synthetase and EEF1A.

Gene Ontology: leucine-tRNA ligase activity (GO:0004823); glutamine-tRNA ligase activity (GO:0004819); aspartate-tRNA ligase activity (GO:0004815); proline-tRNA ligase activity (GO:0004827); lysine-tRNA ligase activity (GO:0004824); methionine-tRNA ligase activity (GO:0004825); arginine-tRNA ligase activity (GO:0004814); isoleucine-tRNA ligase activity (GO:0004822); tRNA aminoacylation for protein translation (GO:0006418); cytoplasm (GO:0005737); glutamate-tRNA ligase activity (GO:0004818); aminoacyl-tRNA synthetase multienzyme complex (GO:0017101)

Components:
- EEF1E1 (Eukaryotic translation elongation factor 1 epsilon-1, UniProt O43324), 1 copy
- EPRS1 (Bifunctional glutamate/proline--tRNA ligase, UniProt P07814), 1 copy
- DARS1 (Aspartate--tRNA ligase, cytoplasmic, UniProt P14868), 1 copy
- IARS1 (Isoleucine--tRNA ligase, cytoplasmic, UniProt P41252), 1 copy
- QARS1 (Glutamine--tRNA ligase, UniProt P47897), 1 copy
- RARS1 (Arginine--tRNA ligase, cytoplasmic, UniProt P54136), 1 copy
- MARS1 (Methionine--tRNA ligase, cytoplasmic, UniProt P56192), 1 copy
- AIMP1 (Aminoacyl tRNA synthase complex-interacting multifunctional protein 1, UniProt Q12904), 1 copy
- AIMP2 (Aminoacyl tRNA synthase complex-interacting multifunctional protein 2, UniProt Q13155), 1 copy
- KARS1 (Lysine--tRNA ligase, UniProt Q15046), 2 copies
- LARS1 (Leucine--tRNA ligase, cytoplasmic, UniProt Q9P2J5), 1 copy

EC: 6.1.1.4, 6.1.1.18, 6.1.1.6, 6.1.1.17, 6.1.1.15, 6.1.1.19, 6.1.1.10, 6.1.1.5, 6.1.1.12
Rhea reactions: RHEA:11688, RHEA:20121, RHEA:19649, RHEA:20792, RHEA:23540, RHEA:14305, RHEA:20301, RHEA:13481, RHEA:11060
Reactome: R-HSA-379688
PDB structures: 5Y6L, 6IY6, 9DPL, 6ILD, 4YCW, 4YCU, 4DPG, 8J9S, 4R3Z
Evidence: biological system reconstruction evidence based on inference from background scientific knowledge used in manual assertion (ECO:0005547)
References: PMID 19131329, PMID 32644155